Ach (made or released through CHAT+SLC18A3)
Organism: Homo sapiens

Receptors in cell-cell communication lists:
1. CHRM1 (Muscarinic acetylcholine receptor M1): listed by NeuronChatDB; Neurotransmitter
2. CHRM2 (Muscarinic acetylcholine receptor M2): listed by NeuronChatDB; Neurotransmitter
3. CHRM3 (Muscarinic acetylcholine receptor M3): listed by NeuronChatDB; Neurotransmitter
4. CHRM4 (Muscarinic acetylcholine receptor M4): listed by NeuronChatDB; Neurotransmitter
5. CHRM5 (Muscarinic acetylcholine receptor M5): listed by NeuronChatDB; Neurotransmitter
6. CHRNA1 (Acetylcholine receptor subunit alpha): listed by NeuronChatDB; Neurotransmitter
7. CHRNA10 (Neuronal acetylcholine receptor subunit alpha-10): listed by NeuronChatDB; Neurotransmitter
8. CHRNA2 (Neuronal acetylcholine receptor subunit alpha-2): listed by NeuronChatDB; Neurotransmitter
9. CHRNA3 (Neuronal acetylcholine receptor subunit alpha-3): listed by NeuronChatDB; Neurotransmitter
10. CHRNA4 (Neuronal acetylcholine receptor subunit alpha-4): listed by NeuronChatDB; Neurotransmitter
11. CHRNA5 (Neuronal acetylcholine receptor subunit alpha-5): listed by NeuronChatDB; Neurotransmitter
12. CHRNA6 (Neuronal acetylcholine receptor subunit alpha-6): listed by NeuronChatDB; Neurotransmitter
13. CHRNA7 (Neuronal acetylcholine receptor subunit alpha-7): listed by NeuronChatDB; Neurotransmitter
14. CHRNA9 (Neuronal acetylcholine receptor subunit alpha-9): listed by NeuronChatDB; Neurotransmitter
15. CHRNB1 (Acetylcholine receptor subunit beta): listed by NeuronChatDB; Neurotransmitter
16. CHRNB2 (Neuronal acetylcholine receptor subunit beta-2): listed by NeuronChatDB; Neurotransmitter
17. CHRNB3 (Neuronal acetylcholine receptor subunit beta-3): listed by NeuronChatDB; Neurotransmitter
18. CHRNB4 (Neuronal acetylcholine receptor subunit beta-4): listed by NeuronChatDB; Neurotransmitter
19. CHRND (Acetylcholine receptor subunit delta): listed by NeuronChatDB; Neurotransmitter
20. CHRNE (Acetylcholine receptor subunit epsilon): listed by NeuronChatDB; Neurotransmitter
21. CHRNG (Acetylcholine receptor subunit gamma): listed by NeuronChatDB; Neurotransmitter